# Crp - Shewanellaceae (part 1 of 3)

Organism: Shewanellaceae
Source: RegPrecise 3
Regulator type: Transcription factor
Regulation mode: repressor (activator)
Genomes: Shewanella sp MR-4 (346 genes); Shewanella sp MR-7 (345 genes); Shewanella sp ANA-3 (335 genes); Shewanella oneidensis MR-1 (286 genes); Shewanella piezotolerans WP3 (262 genes); Shewanella denitrificans OS217 (111 genes); Shewanella frigidimarina NCIMB 400 (233 genes); Shewanella putrefaciens CN-32 (317 genes); Shewanella loihica PV-4 (235 genes); Shewanella baltica OS155 (291 genes); Shewanella amazonensis SB2B (234 genes); Shewanella sp W3-18-1 (316 genes); Shewanella woodyi ATCC 51908 (241 genes); Shewanella pealeana ATCC 700345 (294 genes); Shewanella sediminis HAW-EB3 (281 genes); Shewanella halifaxensis HAW-EB4 (310 genes)
Most common sites: AAGTTAGAATCAGATCACACTT, AAGTGTGATCTGATTCTAACTT, TTACATGATACGCTTCACAATG, CAGCGTGATTGCGATCGCATTT, AAATATTACCCCGATCACATTA, AAATGTGATGTAGCCCAAAAAG

Regulated gene orthologs, most conserved first:
- yniC (2-deoxyglucose-6-phosphate hydrolase YniC): 16 of 16 genomes (Shewmr4_0436, Shewmr7_3593, Shewana3_0432, SO0431, swp_4741, Sden_3378, Sfri_3772, Sputcn32_3410, Shew_3425, Sbal_3906, Sama_0381, Sputw3181_0533, Swoo_0284, Spea_0424, Ssed_0437, Shal_0481)
- SO3421 (b-type cytochrome, putative): 16 of 16 genomes (Shewmr4_1133, Shewmr7_1204, Shewana3_1134, SO3421, swp_3756, Sden_2745, Sfri_2911, Sputcn32_2739, Shew_1074, Sbal_1222, Sama_0900, Sputw3181_1273, Swoo_1265, Spea_1061, Ssed_1170, Shal_1109)
- fadI (3-ketoacyl-CoA thiolase (EC 2.3.1.16)): 16 of 16 genomes (Shewmr4_1407, Shewmr7_1472, Shewana3_1460, SO3089, swp_3140, Sden_1529, Sfri_2677, Sputcn32_2460, Shew_2426, Sbal_2761, Sama_2168, Sputw3181_1548, Swoo_3027, Spea_2599, Ssed_1628, Shal_2671)
- fadJ (Enoyl-CoA hydratase (EC 4.2.1.17) / Delta(3)-cis-delta(2)-trans-enoyl-CoA isomerase (EC 5.3.3.8) / 3-hydroxyacyl-CoA dehydrogenase (EC 1.1.1.35) / 3-hydroxybutyryl-CoA epimerase (EC 5.1.2.3)): 16 of 16 genomes (Shewmr4_1408, Shewmr7_1473, Shewana3_1461, SO3088, swp_3139, Sden_1530, Sfri_2676, Sputcn32_2459, Shew_2425, Sbal_2760, Sama_2167, Sputw3181_1549, Swoo_3026, Spea_2598, Ssed_1629, Shal_2670)
- icd (isocitrate dehydrogenase [NADP] (EC 1.1.1.42); monomeric isocitrate dehydrogenase [NADP] (EC 1.1.1.42)): 16 of 16 genomes (Shewmr4_1606, Shewmr7_1681, Shewana3_1750, SO2629, swp_3606, Sden_2561, Sfri_2779, Sputcn32_1286, Shew_2760, Sbal_1368, Sama_2423, Sputw3181_2820, Swoo_3466, Spea_2980, Ssed_3318, Shal_3069)
- moaA (molybdenum cofactor biosynthesis protein MoaA): 16 of 16 genomes (Shewmr4_0273, Shewmr7_3748, Shewana3_0274, SO4452, swp_5009, Sden_0101, Sfri_0082, Sputcn32_0389, Shew_0087, Sbal_0284, Sama_3524, Sputw3181_0243, Swoo_4793, Spea_4120, Ssed_4402, Shal_0122)
- moaC (molybdenum cofactor biosynthesis protein MoaC): 16 of 16 genomes (Shewmr4_0274, Shewmr7_3747, Shewana3_0275, SO4451, swp_5007, Sden_0102, Sfri_0083, Sputcn32_0390, Shew_0089, Sbal_0285, Sama_3526, Sputw3181_0244, Swoo_4791, Spea_4118, Ssed_4400, Shal_0124)
- moaD (molybdenum cofactor biosynthesis protein MoaD): 16 of 16 genomes (Shewmr4_0275, Shewmr7_3746, Shewana3_0276, SO4450, swp_5006, Sden_0103, Sfri_0084, Sputcn32_0391, Shew_0090, Sbal_0286, Sama_3527, Sputw3181_0245, Swoo_4790, Spea_4117, Ssed_4399, Shal_0125)
- moaE (molybdenum cofactor biosynthesis protein MoaE): 16 of 16 genomes (Shewmr4_0276, Shewmr7_3745, Shewana3_0277, SO4449, swp_5005, Sden_0104, Sfri_0085, Sputcn32_0392, Shew_0091, Sbal_0287, Sama_3528, Sputw3181_0246, Swoo_4789, Spea_4116, Ssed_4398, Shal_0126)
- modA (molybdenum ABC transporter, substrate-binding protein (TC 3.A.1.8.1)): 16 of 16 genomes (Shewmr4_0277, Shewmr7_3744, Shewana3_0278, SO4448, swp_5004, Sden_0105, Sfri_0086, Sputcn32_0393, Shew_0092, Sbal_0288, Sama_3529, Sputw3181_0247, Swoo_4788, Spea_4115, Ssed_4397, Shal_0127)
- modB (molybdenum transport system permease protein ModB (TC 3.A.1.8.1)): 16 of 16 genomes (Shewmr4_0278, Shewmr7_3743, Shewana3_0279, SO4447, swp_5002, Sden_0106, Sfri_0087, Sputcn32_0394, Shew_0093, Sbal_0289, Sama_3530, Sputw3181_0248, Swoo_4787, Spea_4114, Ssed_4396, Shal_0128)
- modC (molybdenum transport ATP-binding protein ModC (TC 3.A.1.8.1)): 16 of 16 genomes (Shewmr4_0279, Shewmr7_3742, Shewana3_0280, SO4446, swp_5001, Sden_0107, Sfri_0088, Sputcn32_0395, Shew_0094, Sbal_0290, Sama_3531, Sputw3181_0249, Swoo_4786, Spea_4113, Ssed_4395, Shal_0129)
- cyaC (Adenylate cyclase (EC 4.6.1.1)): 16 of 16 genomes (Shewmr4_2867, Shewmr7_2949, Shewana3_3045, SO1329, swp_3798, Sden_2784, Sfri_2947, Sputcn32_1140, Shew_1036, Sbal_1182, Sama_0861, Sputw3181_3024, Swoo_1225, Spea_1019, Ssed_1130, Shal_1065)
- ccmA (ABC transporter involved in cytochrome c biogenesis, ATPase component CcmA): 16 of 16 genomes (Shewmr4_0231, Shewmr7_0226, Shewana3_0231, SO0263, swp_2043, Sden_3569, Sfri_0179, Sputcn32_3727, Shew_0190, Sbal_0228, Sama_0245, Sputw3181_0188, Swoo_4659, Spea_0215, Ssed_4287, Shal_4104)
- ccmB (ABC transporter involved in cytochrome c biogenesis, CcmB subunit): 16 of 16 genomes (Shewmr4_0230, Shewmr7_0225, Shewana3_0230, SO0262, swp_2042, Sden_3570, Sfri_0178, Sputcn32_3728, Shew_0189, Sbal_0227, Sama_0244, Sputw3181_0187, Swoo_4660, Spea_0214, Ssed_4288, Shal_4105)
- ccmC (cytochrome c-type biogenesis protein CcmC, putative heme lyase for CcmE): 16 of 16 genomes (Shewmr4_0229, Shewmr7_0224, Shewana3_0229, SO0261, swp_2041, Sden_3571, Sfri_0177, Sputcn32_3729, Shew_0188, Sbal_0226, Sama_0243, Sputw3181_0186, Swoo_4661, Spea_0213, Ssed_4289, Shal_4106)
- ccmD (cytochrome c-type biogenesis protein CcmD, interacts with CcmCE): 16 of 16 genomes (Shewmr4_0228, Shewmr7_0223, Shewana3_0228, SO0260, swp_2040, Sden_3572, Sfri_0176, Sputcn32_3730, Shew_0187, Sbal_0225, Sama_0242, Sputw3181_0185, Swoo_4662, Spea_0212, Ssed_4290, Shal_4107)
- ccmE (cytochrome c-type biogenesis protein CcmE, heme chaperone): 16 of 16 genomes (Shewmr4_0227, Shewmr7_0222, Shewana3_0227, SO0259, swp_2039, Sden_3573, Sfri_0175, Sputcn32_3731, Shew_0186, Sbal_0224, Sama_0241, Sputw3181_0184, Swoo_4663, Spea_0211, Ssed_4291, Shal_4108)
- scyA (cytochrome c-type protein): 16 of 16 genomes (Shewmr4_0232, Shewmr7_0227, Shewana3_0232, SO0264, swp_2044, Sden_3568, Sfri_0180, Sputcn32_3726, Shew_0191, Sbal_0229, Sama_0246, Sputw3181_0189, Swoo_4658, Spea_0216, Ssed_4286, Shal_4103)
- udp (Uridine phosphorylase (EC 2.4.2.3)): 16 of 16 genomes (Shewmr4_3505, Shewmr7_0447, Shewana3_3680, SO4133, swp_4702, Sden_3074, Sfri_3403, Sputcn32_0543, Shew_3390, Sbal_3852, Sama_0412, Sputw3181_3629, Swoo_4509, Spea_0460, Ssed_0461, Shal_0535)
- acnB (aconitate hydratase 2 (EC 4.2.1.3) @ 2-methylisocitrate dehydratase (EC 4.2.1.99)): 16 of 16 genomes (Shewmr4_0437, Shewmr7_3592, Shewana3_0433, SO0432, swp_4740, Sden_3377, Sfri_3771, Sputcn32_3409, Shew_3424, Sbal_3905, Sama_0382, Sputw3181_0534, Swoo_0285, Spea_0425, Ssed_0438, Shal_0482)
- SO0543 (hypothetical protein): 16 of 16 genomes (Shewmr4_0542, Shewmr7_3488, Shewana3_0541, SO0543, swp_0532, Sden_0657, Sfri_3534, Sputcn32_3331, Shew_0428, Sbal_0501, Sama_3164, Sputw3181_0610, Swoo_4355, Spea_3733, Ssed_0598, Shal_3818)
- cytcB (diheme cytochrome c4): 16 of 16 genomes (Shewmr4_3907, Shewmr7_3999, Shewana3_4111, SO4666, swp_5075, Sden_3622, Sfri_3945, Sputcn32_3908, Shew_3716, Sbal_0051, Sama_0091, Sputw3181_0043, Swoo_0057, Spea_0100, Ssed_0094, Shal_4222)
- engB (GTP-binding protein EngB): 16 of 16 genomes (Shewmr4_3906, Shewmr7_3998, Shewana3_4110, SO4667, swp_5074a, Sden_3621, Sfri_3944, Sputcn32_3907, Shew_3715, Sbal_0052, Sama_0092, Sputw3181_0044, Swoo_0058, Spea_0101, Ssed_0095, Shal_4221)
- hemC (Porphobilinogen deaminase (EC 2.5.1.61)): 16 of 16 genomes (Shewmr4_0388, Shewmr7_3638, Shewana3_0386, SO4313, swp_0402, Sden_0388, Sfri_0440, Sputcn32_3587, Shew_0318, Sbal_4000, Sama_3254, Sputw3181_3726, Swoo_0483, Spea_0373, Ssed_4133, Shal_3917)
- hemD (Uroporphyrinogen-III synthase (EC 4.2.1.75)): 16 of 16 genomes (Shewmr4_0387, Shewmr7_3639, Shewana3_0385, SO4314, swp_0400, Sden_0387, Sfri_0439, Sputcn32_3588, Shew_0317, Sbal_4001, Sama_3255, Sputw3181_3727, Swoo_0482, Spea_0372, Ssed_4134, Shal_3918)
- hemX (Homolog of E. coli HemX protein): 16 of 16 genomes (Shewmr4_0386, Shewmr7_3640, Shewana3_0384, SO4315, swp_0399, Sden_0386, Sfri_0438, Sputcn32_3589, Shew_0316, Sbal_4002, Sama_3256, Sputw3181_3728, Swoo_0481, Spea_0371, Ssed_4135, Shal_3919)
- hemY (HemY domain-containing protein): 16 of 16 genomes (Shewmr4_0385, Shewmr7_3641, Shewana3_0383, SO4316, swp_0398, Sden_0385, Sfri_0437, Sputcn32_3590, Shew_0315, Sbal_4003, Sama_3257, Sputw3181_3729, Swoo_0480, Spea_0370, Ssed_4136, Shal_3920)
- nqrA-2 (Na(+)-translocating NADH-quinone reductase subunit A (EC 1.6.5.-)): 16 of 16 genomes (Shewmr4_0936, Shewmr7_0974, Shewana3_0938, SO1103, swp_1167, Sden_0982, Sfri_0949, Sputcn32_0940, Shew_2881, Sbal_0924, Sama_2539, Sputw3181_3236, Swoo_3617, Spea_3103, Ssed_3431, Shal_3187)
- nqrB-2 (Na(+)-translocating NADH-quinone reductase subunit B (EC 1.6.5.-)): 16 of 16 genomes (Shewmr4_0937, Shewmr7_0975, Shewana3_0939, SO1104, swp_1168, Sden_0983, Sfri_0950, Sputcn32_0941, Shew_2880, Sbal_0925, Sama_2538, Sputw3181_3235, Swoo_3616, Spea_3102, Ssed_3430, Shal_3186)
- nqrC-2 (Na(+)-translocating NADH-quinone reductase subunit C (EC 1.6.5.-)): 16 of 16 genomes (Shewmr4_0938, Shewmr7_0976, Shewana3_0940, SO1105, swp_1169, Sden_0984, Sfri_0951, Sputcn32_0942, Shew_2879, Sbal_0926, Sama_2537, Sputw3181_3234, Swoo_3615, Spea_3101, Ssed_3429, Shal_3185)
- nqrD-1 (Na(+)-translocating NADH-quinone reductase subunit D (EC 1.6.5.-)): 16 of 16 genomes (Shewmr4_0939, Shewmr7_0977, Shewana3_0941, SO1106, swp_1170, Sden_0985, Sfri_0952, Sputcn32_0943, Shew_2878, Sbal_0927, Sama_2536, Sputw3181_3233, Swoo_3614, Spea_3100, Ssed_3428, Shal_3184)
- nqrE-2 (Na(+)-translocating NADH-quinone reductase subunit E (EC 1.6.5.-)): 16 of 16 genomes (Shewmr4_0940, Shewmr7_0978, Shewana3_0942, SO1107, swp_1171, Sden_0986, Sfri_0953, Sputcn32_0944, Shew_2877, Sbal_0928, Sama_2535, Sputw3181_3232, Swoo_3613, Spea_3099, Ssed_3427, Shal_3183)
- nqrF-2 (Na(+)-translocating NADH-quinone reductase subunit F (EC 1.6.5.-)): 16 of 16 genomes (Shewmr4_0941, Shewmr7_0979, Shewana3_0943, SO1108, swp_1172, Sden_0987, Sfri_0954, Sputcn32_0945, Shew_2876, Sbal_0929, Sama_2534, Sputw3181_3231, Swoo_3612, Spea_3098, Ssed_3426, Shal_3182)
- phhA (Phenylalanine-4-hydroxylase (EC 1.14.16.1)): 16 of 16 genomes (Shewmr4_2607, Shewmr7_2674, Shewana3_2781, SO1666, swp_1650, Sden_2595, Sfri_1328, Sputcn32_1386, Shew_1435, Sbal_1484, Sama_2222, Sputw3181_2715, Swoo_1715, Spea_1448, Ssed_2930, Shal_1531)
- phhB (Pterin-4-alpha-carbinolamine dehydratase (EC 4.2.1.96)): 16 of 16 genomes (Shewmr4_2606, Shewmr7_2673, Shewana3_2780, SO1667, swp_1651, Sden_2594, Sfri_1329, Sputcn32_1387, Shew_1436, Sbal_1485, Sama_2221, Sputw3181_2714, Swoo_1716, Spea_1449, Ssed_2929, Shal_1532)
- phk (Xylulose-5-phosphate phosphoketolase (EC 4.1.2.9)): 16 of 16 genomes (Shewmr4_2965, Shewmr7_3047, Shewana3_3145, SO3542, swp_3738, Sden_2731, Sfri_2898, Sputcn32_1051, Shew_1091, Sbal_1046, Sama_0915, Sputw3181_3114, Swoo_1282, Spea_1076, Ssed_1186, Shal_1124)
- fadD1 (Long-chain-fatty-acid--CoA ligase (EC 6.2.1.3)): 16 of 16 genomes (Shewmr4_2177, Shewmr7_2254, Shewana3_2386, SO2581, swp_2289, Sden_1625, Sfri_1733, Sputcn32_1761, Shew_2188, Sbal_1864, Sama_1934, Sputw3181_2264, Swoo_2110, Spea_2448, Ssed_2523, Shal_1832)
- astC (Acetylornithine aminotransferase (EC 2.6.1.11) / N-succinyl-L,L-diaminopimelate aminotransferase (EC 2.6.1.17) / Succinylornithine transaminase (EC 2.6.1.81)): 16 of 16 genomes (Shewmr4_0611, Shewmr7_3419, Shewana3_0610, SO0617, swp_0747, Sden_3193, Sfri_3299, Sputcn32_0645, Shew_0578, Sbal_0571, Sama_3011, Sputw3181_3529, Swoo_0655, Spea_3516, Ssed_0809, Shal_3610)
- astA (Arginine N-succinyltransferase (EC 2.3.1.109)): 16 of 16 genomes (Shewmr4_0612, Shewmr7_3418, Shewana3_0611, SO0618, swp_0748, Sden_3192, Sfri_3298, Sputcn32_0646, Shew_0579, Sbal_0572, Sama_3010, Sputw3181_3528, Swoo_0656, Spea_3515, Ssed_0810, Shal_3609)
- astD (Succinylglutamic semialdehyde dehydrogenase (EC 1.2.1.71)): 16 of 16 genomes (Shewmr4_0613, Shewmr7_3417, Shewana3_0612, SO0619, swp_0749, Sden_3191, Sfri_3297, Sputcn32_0647, Shew_0580, Sbal_0573, Sama_3009, Sputw3181_3527, Swoo_0657, Spea_3514, Ssed_0811, Shal_3608)
- crp (Cyclic AMP receptor protein Crp): 16 of 16 genomes (Shewmr4_0618, Shewmr7_3412, Shewana3_0617, SO0624, swp_0755, Sden_3190, Sfri_3292, Sputcn32_0652, Shew_0585, Sbal_0578, Sama_3004, Sputw3181_3522, Swoo_0662, Spea_3509, Ssed_3873, Shal_3603)
- hmgR (Tyrosine degradation transcriptional regulator, LysR family): 16 of 16 genomes (Shewmr4_2290, Shewmr7_2362, Shewana3_2480, SO1965, swp_2869, Sden_2161, Sfri_2325, Sputcn32_1672, Shew_2153, Sbal_2614, Sama_1570, Sputw3181_2353, Swoo_1933, Spea_1875, Ssed_2686, Shal_2408)
- ccoN (Cbb3-type cytochrome c oxidase, subunit I, CcoN): 16 of 16 genomes (Shewmr4_2006, Shewmr7_1969, Shewana3_2107, SO2364, swp_2572, Sden_1851, Sfri_2010, Sputcn32_1959, Shew_1985, Sbal_2201, Sama_1791, Sputw3181_2046, Swoo_2425, Spea_2214, Ssed_2211, Shal_2197)
- ccoO (Cbb3-type cytochrome c oxidase, subunit II, CcoO): 16 of 16 genomes (Shewmr4_2007, Shewmr7_1968, Shewana3_2108, SO2363, swp_2573, Sden_1850, Sfri_2011, Sputcn32_1958, Shew_1986, Sbal_2202, Sama_1792, Sputw3181_2047, Swoo_2424, Spea_2215, Ssed_2212, Shal_2198)
- ccoQ (Cbb3-type cytochrome c oxidase, subunit IV, CcoQ): 16 of 16 genomes (Shewmr4_2008, Shewmr7_1967, Shewana3_2109, SO2362, swp_2574, Sden_1849, Sfri_2012, Sputcn32_1957, Shew_1987, Sbal_2203, Sama_1793, Sputw3181_2048, Swoo_2423, Spea_2216, Ssed_2213, Shal_2199)
- ccoP (Cbb3-type cytochrome c oxidase, subunit III, CcoP): 16 of 16 genomes (Shewmr4_2009, Shewmr7_1966, Shewana3_2110, SO2361, swp_2575, Sden_1848, Sfri_2013, Sputcn32_1956, Shew_1988, Sbal_2204, Sama_1794, Sputw3181_2049, Swoo_2422, Spea_2217, Ssed_2214, Shal_2200)
- fahA (Fumarylacetoacetate hydrolase family protein): 16 of 16 genomes (Shewmr4_2604, Shewmr7_2671, Shewana3_2778, SO1670, swp_1653, Sden_2592, Sfri_1331, Sputcn32_1389, Shew_1438, Sbal_1487, Sama_2219, Sputw3181_2712, Swoo_1718, Spea_1451, Ssed_2927, Shal_1534)
- maiA (Maleylacetoacetate isomerase (EC 5.2.1.2)): 16 of 16 genomes (Shewmr4_2603, Shewmr7_2670, Shewana3_2777, SO1671, swp_1654, Sden_2591, Sfri_1332, Sputcn32_1390, Shew_1439, Sbal_1488, Sama_2218, Sputw3181_2711, Swoo_1719, Spea_1452, Ssed_2926, Shal_1535)
- etfD (Electron transfer flavoprotein-ubiquinone oxidoreductase (EC 1.5.5.1)): 16 of 16 genomes (Shewmr4_0272, Shewmr7_3749, Shewana3_0273, SO4453, swp_5010, Sden_0100, Sfri_0081, Sputcn32_0388, Shew_0086, Sbal_0283, Sama_3523, Sputw3181_0242, Swoo_4794, Spea_4121, Ssed_4403, Shal_0121)
- yfiA-2 (Ribosome hibernation protein YfiA): 16 of 16 genomes (Shewmr4_1132, Shewmr7_1203, Shewana3_1133, SO3422, swp_3757, Sden_2746, Sfri_2912, Sputcn32_2740, Shew_1073, Sbal_1221, Sama_0899, Sputw3181_1272, Swoo_1264, Spea_1060, Ssed_1169, Shal_4284)
- fadE2 (Acyl-CoA dehydrogenase, short-chain specific (EC 1.3.99.2)): 16 of 16 genomes (Shewmr4_2146, Shewmr7_2223, Shewana3_2323, SO2536, swp_2312, Sden_1764, Sfri_1869, Sputcn32_1791, Shew_2108, Sbal_2306, Sama_1870, Sputw3181_2234, Swoo_2604, Spea_2393, Ssed_1999, Shal_1890)
- SO3090 (MoxR-like ATPase in aerotolerance operon): 16 of 16 genomes (Shewmr4_1406, Shewmr7_1471, Shewana3_1459, SO3090, swp_3141, Sden_1528, Sfri_2678, Sputcn32_2461, Shew_2427, Sbal_2762, Sama_2169, Sputw3181_1547, Swoo_3028, Spea_2600, Ssed_1627, Shal_2672)
- SO3091 (Conserved hypothetical protein): 16 of 16 genomes (Shewmr4_1405, Shewmr7_1470, Shewana3_1458, SO3091, swp_3143, Sden_1527, Sfri_2679, Sputcn32_2462, Shew_2428, Sbal_2763, Sama_2170, Sputw3181_1546, Swoo_3029, Spea_2601, Ssed_1626, Shal_2673)
- SO3093 (von Willebrand factor type A domain protein): 16 of 16 genomes (Shewmr4_1403, Shewmr7_1468, Shewana3_1456, SO3093, swp_3145, Sden_1525, Sfri_2681, Sputcn32_2464, Shew_2430, Sbal_2765, Sama_2172, Sputw3181_1544, Swoo_3031, Spea_2603, Ssed_1624, Shal_2675)
- SO3094 (TPR domain protein in aerotolerance operon): 16 of 16 genomes (Shewmr4_1402, Shewmr7_1467, Shewana3_1455, SO3094, swp_3146, Sden_1524, Sfri_2682, Sputcn32_2465, Shew_2431, Sbal_2766, Sama_2173, Sputw3181_1543, Swoo_3032, Spea_2604, Ssed_1623, Shal_2676)
- SO3095 (hypothetical protein): 16 of 16 genomes (Shewmr4_1401, Shewmr7_1466, Shewana3_1454, SO3095, swp_3148, Sden_1523, Sfri_2683, Sputcn32_2466, Shew_2432, Sbal_2767, Sama_2174, Sputw3181_1542, Swoo_3033, Spea_2605, Ssed_1622, Shal_2677)
- ycbW (probable membrane protein YcbW): 15 of 16 genomes (Shewmr4_1682, Shewmr7_1757, Shewana3_1787, SO2591, swp_2809, Sden_1731, Sputcn32_2193, Shew_1811, Sbal_2438, Sama_1594, Sputw3181_1816, Swoo_2142, Spea_1944, Ssed_2474, Shal_2355)
- SO4505 (hypothetical protein probably related to Formate dehydrogenase function): 15 of 16 genomes (Shewmr4_3716, Shewmr7_3787, Shewana3_3912, SO4505, swp_5033, Sfri_0053, Sputcn32_0341, Shew_0055, Sbal_4132, Sama_3617, Sputw3181_3867, Swoo_4817, Spea_4141, Ssed_4425, Shal_0101)
- SO4506 (iron-sulfur cluster-binding protein): 15 of 16 genomes (Shewmr4_3717, Shewmr7_3788, Shewana3_3913, SO4506, swp_5032, Sfri_0054, Sputcn32_0340, Shew_0056, Sbal_4133, Sama_3616, Sputw3181_3868, Swoo_4816, Spea_4140, Ssed_4424, Shal_0102)
- SO4507 (putative formate dehydrogenase-specific chaperone): 15 of 16 genomes (Shewmr4_3718, Shewmr7_3789, Shewana3_3914, SO4507, swp_5031, Sfri_0055, Sputcn32_0339, Shew_0057, Sbal_4134, Sama_3615, Sputw3181_3869, Swoo_4815, Spea_4139, Ssed_4423, Shal_0103)
- SO4508 (formate dehydrogenase subunit or accessory protein): 15 of 16 genomes (Shewmr4_3719, Shewmr7_3790, Shewana3_3915, SO4508, swp_5030, Sfri_0056, Sputcn32_0338, Shew_0058, Sbal_4135, Sama_3614, Sputw3181_3870, Swoo_4814, Spea_4138, Ssed_4422, Shal_0104)
- SO4509 (formate dehydrogenase-O, major subunit (EC 1.2.1.2)): 15 of 16 genomes (Shewmr4_3720, Shewmr7_3791, Shewana3_3916, SO4509, swp_5029, Sfri_0057, Sputcn32_0337, Shew_0059, Sbal_4136, Sama_3613, Sputw3181_3871, Swoo_4813, Spea_4137, Ssed_4421, Shal_0105)
- fdhB-1 (formate dehydrogenase-O, iron-sulfur subunit (EC 1.2.1.2); putative formate dehydrogenase iron-sulfur subunit (EC 1.2.1.2)): 15 of 16 genomes (Shewmr4_3721, Shewmr7_3792, Shewana3_3917, SO4510, swp_5028, Sfri_0058, Sputcn32_0336, Shew_0060, Sbal_4137, Sama_3612, Sputw3181_3872, Swoo_4812, Spea_4136, Ssed_4420, Shal_0106)
- SO4511 (formate dehydrogenase -O, gamma subunit (EC 1.2.1.2)): 15 of 16 genomes (Shewmr4_3722, Shewmr7_3793, Shewana3_3918, SO4511, swp_5027, Sfri_0059, Sputcn32_0335, Shew_0061, Sbal_4138, Sama_3611, Sputw3181_3873, Swoo_4811, Spea_4135, Ssed_4419, Shal_0107)
- ygbA (nitrosative stress induced protein): 15 of 16 genomes (Shewmr4_3649, Shewmr7_0295, Shewana3_3845, SO0324, swp_2171, Sfri_0404, Sputcn32_3663, Shew_0259, Sbal_4067, Sama_3326, Sputw3181_3804, Swoo_0395, Spea_0303, Ssed_4199, Shal_3986)
- hemG (protoporphyrinogen IX oxidase, oxygen-independent, HemG (EC 1.3.-.-)): 15 of 16 genomes (Shewmr4_3066, Shewmr7_0906, Shewana3_0871, SO0025, swp_4046, Sfri_0813, Sputcn32_3038, Shew_0678, Sbal_3400, Sama_2882, Sputw3181_0907, Swoo_0793, Spea_0673, Ssed_3790, Shal_3525)
- cydA (cytochrome d ubiquinol oxidase, subunit I, CydA): 15 of 16 genomes (Shewmr4_1239, Shewmr7_1310, Shewana3_1241, SO3286, swp_1469, Sden_1274, Sfri_1142, Sputcn32_2641, Shew_1302, Sbal_2979, Sputw3181_1366, Swoo_1565, Spea_1318, Ssed_3118, Shal_1381)
- cydB (cytochrome d ubiquinol oxidase, subunit II, CydB): 15 of 16 genomes (Shewmr4_1240, Shewmr7_1311, Shewana3_1242, SO3285, swp_1470, Sden_1275, Sfri_1143, Sputcn32_2640, Shew_1303, Sbal_2978, Sputw3181_1367, Swoo_1566, Spea_1319, Ssed_3117, Shal_1382)
- feoA (Ferrous iron transport protein A): 15 of 16 genomes (Shewmr4_2505, Shewmr7_2573, Shewana3_2671, SO1783, swp_3271, Sden_2415, Sputcn32_1480, Shew_2518, Sbal_1594, Sama_1214, Sputw3181_2621, Swoo_3123, Spea_2691, Ssed_1531, Shal_2777)
- feoB (Ferrous iron transport protein B): 15 of 16 genomes (Shewmr4_2504, Shewmr7_2572, Shewana3_2670, SO1784, swp_3270, Sden_2414, Sputcn32_1481, Shew_2517, Sbal_1595, Sama_1215, Sputw3181_2620, Swoo_3122, Spea_2690, Ssed_1532, Shal_2776)
- SO2535 (Predicted glutamine amidotransferase): 15 of 16 genomes (Shewmr4_2145, Shewmr7_2222, Shewana3_2322, SO2535, Sden_1765, Sfri_1870, Sputcn32_1792, Shew_2107, Sbal_2305, Sama_1869, Sputw3181_2233, Swoo_2603, Spea_2392, Ssed_2000, Shal_1891)
- fumB (Fumarate hydratase class I, aerobic (EC 4.2.1.2)): 15 of 16 genomes (Shewmr4_2124, Shewmr7_2200, Shewana3_2302, SO2222, swp_2633, Sden_1912, Sfri_2156, Sputcn32_1807, Shew_1904, Sbal_1918, Sama_1688, Sputw3181_2218, Spea_2038, Ssed_2358, Shal_2256)
- frdA (succinate dehydrogenase flavoprotein subunit (EC 1.3.99.1)): 15 of 16 genomes (Shewmr4_0404, Shewmr7_3621, Shewana3_0403, SO0398, swp_0430, Sfri_0457, Sputcn32_0354, Shew_0334, Sbal_3935, Sama_3220, Sputw3181_0204, Swoo_0509, Spea_0394, Ssed_4114, Shal_3899)
- frdB (succinate dehydrogenase iron-sulfur protein (EC 1.3.99.1)): 15 of 16 genomes (Shewmr4_0405, Shewmr7_3620, Shewana3_0404, SO0399, swp_0431, Sfri_0458, Sputcn32_0353, Shew_0335, Sbal_3934, Sama_3219, Sputw3181_0203, Swoo_0510, Spea_0395, Ssed_4113, Shal_3896)
- SO2757 (Histidine permease YuiF): 15 of 16 genomes (Shewmr4_2377, Shewmr7_2449, Shewana3_2542, SO2757, swp_1820, Sden_2092, Sfri_1454, Sputcn32_1598, Shew_1515, Sbal_1737, Sama_2095, Sputw3181_2424, Swoo_2742, Ssed_1847, Shal_1682)
- SO4520 (Oxygen-independent coproporphyrinogen III oxidase, putative): 15 of 16 genomes (Shewmr4_3730, Shewmr7_3801, Shewana3_3926, SO4520, swp_5018, Sfri_0076, Sputcn32_3506, Shew_0073, Sbal_0219, Sama_3604, Sputw3181_0400, Swoo_4806, Spea_4126, Ssed_4414, Shal_0116)
- purH (IMP cyclohydrolase (EC 3.5.4.10) / Phosphoribosylaminoimidazolecarboxamide formyltransferase (EC 2.1.2.3)): 15 of 16 genomes (Shewmr4_0445, Shewmr7_3584, Shewana3_0441, SO0442, swp_4724, Sfri_0493, Sputcn32_3401, Shew_3412, Sbal_0420, Sama_0395, Sputw3181_0542, Swoo_0296, Spea_0432, Ssed_0444, Shal_0488)
- purD (Phosphoribosylamine--glycine ligase (EC 6.3.4.13)): 15 of 16 genomes (Shewmr4_0444, Shewmr7_3585, Shewana3_0440, SO0441, swp_4725, Sfri_0492, Sputcn32_3402, Shew_3413, Sbal_0419, Sama_0394, Sputw3181_0541, Swoo_0295, Spea_0431, Ssed_0443, Shal_0487)
- nrfD-2 (nitrite reductase, quinol dehydrogenase component, NrfD): 15 of 16 genomes (Shewmr4_3762, Shewmr7_3835, Shewana3_3960, SO4568, swp_4115, Sfri_0613, Sputcn32_0315, Shew_3158, Sbal_0183, Sama_2904, Sputw3181_3893, Swoo_0242, Spea_3965, Ssed_0243, Shal_0303)
- deoA (thymidine phosphorylase (EC 2.4.2.4)): 14 of 16 genomes (Shewmr4_1038, Shewmr7_1103, Shewana3_1042, SO1218, swp_1230, Sputcn32_2821, Shew_2814, Sbal_3226, Sama_0974, Sputw3181_1190, Swoo_3548, Spea_3047, Ssed_3377, Shal_3135)
- deoB (phosphopentomutase (EC 5.4.2.7)): 14 of 16 genomes (Shewmr4_1039, Shewmr7_1104, Shewana3_1043, SO1219, swp_1231, Sputcn32_2820, Shew_2813, Sbal_3225, Sama_0975, Sputw3181_1191, Swoo_3547, Spea_3046, Ssed_3376, Shal_3134)
- deoD-2 (purine nucleoside phosphorylase (EC 2.4.2.1)): 14 of 16 genomes (Shewmr4_1040, Shewmr7_1105, Shewana3_1044, SO1221, swp_1232, Sputcn32_2819, Shew_2812, Sbal_3224, Sama_0976, Sputw3181_1192, Swoo_3546, Spea_3045, Ssed_3375, Shal_3133)
- petA (ubiquinol-cytochrome C reductase iron-sulfur subunit (EC 1.10.2.2)): 14 of 16 genomes (Shewmr4_0602, Shewmr7_3428, Shewana3_0601, SO0608, swp_0793, Sfri_3307, Sputcn32_3276, Shew_0570, Sbal_0562, Sputw3181_0665, Swoo_4166, Spea_3536, Ssed_0801, Shal_3630)
- petB (ubiquinol--cytochrome c reductase, cytochrome B subunit (EC 1.10.2.2)): 14 of 16 genomes (Shewmr4_0603, Shewmr7_3427, Shewana3_0602, SO0609, swp_0794, Sfri_3306, Sputcn32_3275, Shew_0571, Sbal_0563, Sputw3181_0666, Swoo_4165, Spea_3535, Ssed_0802, Shal_3629)
- petC (ubiquinol cytochrome C oxidoreductase, cytochrome C1 subunit): 14 of 16 genomes (Shewmr4_0604, Shewmr7_3426, Shewana3_0603, SO0610, swp_0795, Sfri_3305, Sputcn32_3274, Shew_0572, Sbal_0564, Sputw3181_0667, Swoo_4164, Spea_3534, Ssed_0803, Shal_3628)
- sspA (stringent starvation protein A): 14 of 16 genomes (Shewmr4_0605, Shewmr7_3425, Shewana3_0604, SO0611, swp_0796, Sfri_3304, Sputcn32_3273, Shew_0573, Sbal_0565, Sputw3181_0668, Swoo_4163, Spea_3533, Ssed_0804, Shal_3627)
- sspB (stringent starvation protein B): 14 of 16 genomes (Shewmr4_0606, Shewmr7_3424, Shewana3_0605, SO0612, swp_0797, Sfri_3303, Sputcn32_3272, Shew_0574, Sbal_0566, Sputw3181_0669, Swoo_4162, Spea_3532, Ssed_0805, Shal_3626)
- SO3987 (hypothetical protein): 14 of 16 genomes (Shewmr4_0652, Shewmr7_3370, Shewana3_0651, SO3987, swp_4346, Sputcn32_0679, Shew_0778, Sbal_0787, Sama_0602, Sputw3181_3492, Swoo_3763, Spea_0734, Ssed_0816, Shal_0787)
- SO2806 (hypothetical protein): 14 of 16 genomes (Shewmr4_2426, Shewmr7_2496, Shewana3_2588, SO2806, swp_1689, Sden_1453, Sputcn32_1554, Sbal_1679, Sama_1287, Sputw3181_2545, Swoo_1771, Spea_1483, Ssed_2877, Shal_1567)
- SO3719 (hypothetical protein): 14 of 16 genomes (Shewmr4_3065, Shewmr7_0907, Shewana3_0872, swp_4045, Sfri_0814, Sputcn32_3037, Shew_0679, Sbal_3399, Sama_2881, Sputw3181_0908, Swoo_0794, Spea_0674, Ssed_3789, Shal_3524)
- narQ (Nitrate/nitrite sensor protein (EC 2.7.3.-)): 14 of 16 genomes (Shewmr4_0658, Shewmr7_3364, Shewana3_0657, SO3981, Sfri_0621, Sputcn32_0684, Shew_0843, Sbal_0793, Sama_0647, Sputw3181_3487, Swoo_0971, Spea_0830, Ssed_0930, Shal_0885)
- narP (Nitrate/nitrite response regulator protein): 14 of 16 genomes (Shewmr4_0657, Shewmr7_3365, Shewana3_0656, SO3982, Sfri_0620, Sputcn32_0683, Shew_0842, Sbal_0792, Sama_0646, Sputw3181_3488, Swoo_0970, Spea_0829, Ssed_0929, Shal_0884)
- prlC (Oligopeptidase A (EC 3.4.24.70)): 14 of 16 genomes (Shewmr4_3842, Shewmr7_3935, Shewana3_4051, SO4699, swp_4926, Sfri_3874, Sputcn32_0087, Shew_3657, Sbal_0124, Sputw3181_3978, Swoo_0124, Spea_4065, Ssed_0145, Shal_0193)
- SO1539 (Probable acylaminoacyl-peptidase (EC 3.4.19.1)): 14 of 16 genomes (Shewmr4_2719, Shewmr7_2790, Shewana3_2889, swp_3605, Sfri_2778, Sputcn32_1287, Shew_2759, Sbal_1369, Sama_2422, Sputw3181_2819, Swoo_3465, Spea_2979, Ssed_3317, Shal_3068)
- cyaA (Adenylate cyclase (EC 4.6.1.1)): 14 of 16 genomes (Shewmr4_0389, Shewmr7_3637, Shewana3_0387, SO4312, swp_0403, Sfri_0441, Sputcn32_3586, Shew_0319, Sama_3253, Sputw3181_3725, Swoo_0484, Spea_0374, Ssed_4132, Shal_3916)
- fdrC (fumarate reductase cytochrome b subunit): 14 of 16 genomes (Shewmr4_0403, Shewmr7_3622, Shewana3_0402, SO0397, swp_0429, Sfri_0456, Sputcn32_3440, Shew_0333, Sbal_3936, Sputw3181_0499, Swoo_0508, Spea_0393, Ssed_4115, Shal_3898)
- hmgA (Homogentisate 1,2-dioxygenase (EC 1.13.11.5)): 14 of 16 genomes (Shewmr4_2291, Shewmr7_2363, Shewana3_2481, SO1963, swp_2870, Sden_2162, Sfri_2326, Sputcn32_1671, Shew_2154, Sbal_2615, Sama_1569, Sputw3181_2354, Spea_1874, Shal_2409)
- SO0572 (enoyl-CoA hydratase (EC 4.2.1.17)): 14 of 16 genomes (Shewmr4_0573, Shewmr7_3457, Shewana3_0572, SO0572, swp_0563, Sden_0534, Sfri_3510, Sputcn32_3304, Shew_0454, Sbal_0533, Sputw3181_0637, Spea_3709, Ssed_0623, Shal_3794)
- SO0620 (FIG008480: hypothetical protein): 14 of 16 genomes (Shewmr4_0614, Shewmr7_3416, Shewana3_0613, SO0620, swp_0750, Sfri_3296, Sputcn32_0648, Shew_0581, Sbal_0574, Sama_3008, Sputw3181_3526, Swoo_0658, Ssed_0812, Shal_3607)
- hcp (Hydroxylamine reductase (EC 1.7.-.-)): 14 of 16 genomes (Shewmr4_2832, Shewmr7_2914, SO1363, swp_3762, Sfri_3609, Sputcn32_1174, Shew_1069, Sbal_1216, Sama_0895, Sputw3181_2990, Swoo_1260, Spea_1055, Ssed_1165, Shal_1103)
- hcr (Flavodoxin reductases (ferredoxin-NADPH reductases) family 1): 14 of 16 genomes (Shewmr4_2831, Shewmr7_2913, SO1364, swp_3761, Sfri_3608, Sputcn32_1175, Shew_1070, Sbal_1217, Sama_0896, Sputw3181_2989, Swoo_1261, Spea_1056, Ssed_1166, Shal_1104)

Biological process: Carbon catabolism
Effector: Cyclic 3',5'-AMP
Regulator family: CRP
